MNXR205922: reaction in the MetaNetX namespace

Reaction: cholesterol ester + 1-Tridecanoylglycerophosphoethanolamine (C13:0 Pe) = cholesterol + 1,2-distearoylphosphatidylethanolamine
Not balanced or not checked.
Compounds:
- cholesterol ester (MNXM1564118; vmhM:xolest2_hs), C28H45O2*, charge 0, SMILES [*]C(=O)O[C@H]1CC[C@@]2(C)C(=CC[C@H]3[C@@H]4CC[C@H]([C@H](C)CCCC(C)C)[C@@]4(C)CC[C@@H]32)C1
- 1-Tridecanoylglycerophosphoethanolamine (C13:0 Pe) (MNXM744821; biggM:pe13_hs), C18H38NO7P, charge 0, SMILES CCCCCCCCCCCCC(=O)OCC(O)COP(=O)(O)OCCN
- cholesterol (MNXM726122; chebi:16113), C27H46O, charge 0, SMILES CC(C)CCC[C@@H](C)[C@H]1CC[C@H]2[C@@H]3CC=C4C[C@@H](O)CC[C@]4(C)[C@H]3CC[C@]12C
- 1,2-distearoylphosphatidylethanolamine (MNXM733922; chebi:47764), C41H82NO8P, charge 0, SMILES CCCCCCCCCCCCCCCCCC(=O)OCC(COP(=O)(O)OCCN)OC(=O)CCCCCCCCCCCCCCCCC

The same reaction in each source database:
- VMH LCAT46e: cholesterol + phosphatidylethanolamine => cholesterol ester + 1-Tridecanoylglycerophosphoethanolamine (C13:0 Pe)
